# Tiopinac (USAN/INN)
KEGG drug D06156

## Properties
Formula: C16H12O3S
Exact mass: 284.0507
Mol weight: 284.33

## Efficacy
Analgesic, Anti-inflammatory, Antipyretic

## Class
Anti-inflammatory
DG01504  Nonsteroidal anti-inflammatory drug (NSAID)
DG01906  Anti-inflammatory drug, acetic acid derivatives

## Classification
Drug groups > Anti-inflammatory > DG01504  Nonsteroidal anti-inflammatory drug (NSAID) > DG01906  Anti-inflammatory drug, acetic acid derivatives

## Cross-references
CAS: 61220-69-7
PubChem: 47207814
LigandBox: D06156
NIKKAJI: J18.531K
